LIFR (leukemia inhibitory factor receptor alpha)
Signalling relations curated in SPIKE. Organism: Homo sapiens.

Upstream: SOCS3 inhibits (-) LIFR by physical interaction [Murray 2007, PMID 17312100]
Interacts with: OSM [PMID 16051226]; LIF [PMID 16051226]; CNTF [PMID 16051226]